Automatic matches of the figure's words to Homo sapiens gene names (unchecked): AN, CER1, ICOS

Caption: Summary of the putative biosynthetic pathway of non-arthro and arthro-series neutral GSLs in the cyst of the brine shrimp
Paper: Biochemical studies on sphingolipids of Artemia franciscana: complex neutral glycosphingolipids. Hisao Kojima, et al. Glycoconj J. 2013 Apr;30(3):257-268. PMC3606520, F6
Pathway figure: Summary of the putative biosynthetic pathway of non-arthro and arthro-series neutral GSLs in the cyst of the brine shrimp
